MNXR175284: aldehyde dehydrogenase [NAD(P)+]

Reaction: NADH + 2 H(+) + triacontanoate = triacontanal + NAD(+) + H2O
Mass and charge balanced.
Compounds:
- NADH (MNXM10; chebi:57945), C21H27N7O14P2, charge -2, SMILES NC(=O)C1=CN([C@@H]2O[C@H](COP(=O)([O-])OP(=O)([O-])OC[C@H]3O[C@@H](N4C=NC5=C4N=CN=C5N)[C@H](O)[C@@H]3O)[C@@H](O)[C@H]2O)C=CC1
- H(+) (MNXM1; mnx:PROTON), H, charge 1, SMILES [H+]
- triacontanoate (MNXM61353; chebi:31004), C30H59O2, charge -1, SMILES CCCCCCCCCCCCCCCCCCCCCCCCCCCCCC(=O)[O-]
- triacontanal (MNXM87693; chebi:84946), C30H60O, charge 0, SMILES CCCCCCCCCCCCCCCCCCCCCCCCCCCCCC=O
- NAD(+) (MNXM8; chebi:57540), C21H26N7O14P2, charge -1, SMILES NC(=O)C1=CC=C[N+]([C@@H]2O[C@H](COP(=O)([O-])OP(=O)([O-])OC[C@H]3O[C@@H](N4C=NC5=C4N=CN=C5N)[C@H](O)[C@@H]3O)[C@@H](O)[C@H]2O)=C1
- H2O (WATER; mnx:WATER), H2O, charge 0, SMILES [H]O[H]
EC numbers: 1.2.1.5 (aldehyde dehydrogenase [NAD(P)(+)])

The same reaction in each source database:
- ModelSEED rxn19114 (aldehyde dehydrogenase [NAD(P)+]; ALDEHYDE-DEHYDROGENASE-NADORNOP+-RXN.c.metaexp.CPD-7837_CPD-7888_NAD_NADH; ALDH; aldehyde:NAD(P)+ oxidoreductase): H2O + NAD + triacontanal = NADH + 2 H+ + melissate
